gntR regulon
Bacillus subtilis 168, SubtiWiki

transcriptional repressor of the gluconate operon

Regulator gene: transcriptional regulator (GntR-gluconate)
Function: regulation of gluconate utilization
Locus: BSU_40050

Repressed targets (4):
Operon gntR-gntK-gntP-gntZ
  - gntR (BSU_40050), transcriptional repressor of the gluconate operon
  - gntK (BSU_40060), gluconokinase
  - gntP (BSU_40070), gluconate permease
  - gntZ (BSU_40080), 6-phosphogluconate dehydrogenase
